Pathway figure: Summary of DNA damage-induced breast cancer by estrogen and stressors
Paper: Estrogen- and stress-induced DNA damage in breast cancer and chemoprevention with dietary flavonoid. Michiko T. Yasuda, et al. Genes Environ. 2017;39:10. PMC5286800, Fig. 4
Text mining of the figure suggests these Homo sapiens genes: AR, CDC25A, MDM2, ATM

Caption: Summary of DNA damage-induced breast cancer by estrogen and stressors. Stressors induced stress hormones such as catecholamines and glucocorticoids, and these.stress hormones are recognized by each receptor, adrenaline receptor (AR) and glucocorticoid receptor (GR). These receptors activate the downstream pathways. AR stimulate the Gs/protein kinase A (PKA) pathway and phosphoinositide 3-kinase (PI3K)/Akt-mediated murine double minute 2 (MDM2), leading to p53 ubiquitination and degradation []. GR regulates the expression of factors critical for DNA damage signaling; Chek1 (Chk1), Chk2, cell division cycle 25 (Cdc25), and Rad9 []. Estrogen metabolites and noradrenaline induced DNA damage with Ataxia telangiectasia mutated (ATM) activation [, ]. The activation of these pathways leads to DNA damage, and accumulation of DNA damages result in induction of breast cancer
